Amlodipine
Canis lupus familiaris, Comparative Toxicogenomics Database, MeSH D017311

Amlodipine results in increased expression of protein:
- REN (PMID 10218729)

Effects on cell and tissue processes:
- Amlodipine results in increased vasodilation, in Coronary Vessels (PMID 16087189)
